Organism: Plasmodium falciparum 3D7
Source: Malaria Parasite Metabolic Pathways (MPMP)

Proteins in the map:
- PF3D7_0105200: RAP01
- PF3D7_0109100: LCCL domain-containing protein
- PF3D7_0204000: condensin-2 complex subunit h2, putative; caph2
- PF3D7_0205200: morn repeat protein, putative
- PF3D7_0205600: conserved Plasmodium protein, unknown function
- PF3D7_0206000: DNA repair protein RAD2, putative
- PF3D7_0207600: serine repeat antigen 5
- PF3D7_0208900: 6-cysteine protein
- PF3D7_0215000: acyl-CoA synthetase
- PF3D7_0217900: thioesterase/thiol ester dehydrase-isomerase, putative
- PF3D7_0302100: serine/threonine protein kinase
- PF3D7_0303000: N-ethylmaleimide-sensitive fusion protein
- PF3D7_0305300: transporter, putative
- PF3D7_0305800: P-loop containing nucleoside triphosphate hydrolase, putative
- PF3D7_0306400: FAD-dependent glycerol-3-phosphate dehydrogenase, putative
- PF3D7_0306500: Cytochrome c oxidase subunit 6C, putative
- PF3D7_0307900: conserved Plasmodium protein, unknown function
- PF3D7_0310300: phosphoglycerate mutase, putative
- PF3D7_0316300: inorganic pyrophosphatase
- PF3D7_0317500: kinesin-5
- PF3D7_0317700: CPSF (cleavage and polyadenylation specific factor), subunit A, putative
- PF3D7_0320800: ATP-dependent RNA helicase DDX6
- PF3D7_0409000: conserved Plasmodium protein, unknown function
- PF3D7_0409600: replication protein A1, large subunit
- PF3D7_0413700: lysine decarboxylase-like protein, putative
- PF3D7_0415600: GTP:AMP phosphotransferase
- PF3D7_0417000: conserved Plasmodium protein, unknown function
- PF3D7_0420500: conserved Plasmodium protein, unknown function
- PF3D7_0502400: ring-stage membrane protein 1 merozoite surface protein 8
- PF3D7_0503400: actin-depolymerizing factor 1
- PF3D7_0507300: subtilisin-like ookinete protein SOPT
- PF3D7_0508200: longevity-assurance (LAG1) protein, putative
- PF3D7_0510000: conserved Plasmodium protein, unknown function
- PF3D7_0513000: conserved Plasmodium protein, unknown function
- PF3D7_0513700: secreted ookinete protein, putative 6-cysteine protein
- PF3D7_0514600: ribose-5-phosphate isomerase
- PF3D7_0514700: morn repeat protein, putative
- PF3D7_0515600: gamete egress protein gep
- PF3D7_0517300: serine/arginine-rich splicing factor 1
- PF3D7_0517400: FACT complex subunit SPT16, putative
- PF3D7_0518800: secreted ookinete protein, putative
- PF3D7_0603900: conserved Plasmodium protein, unknown function
- PF3D7_0605600: nucleoside diphosphate kinase, putative
- PF3D7_0605900: elongation of fatty acids protein, putative
- PF3D7_0606800: VFT protein
- PF3D7_0606900: glutaredoxin-like protein
- PF3D7_0607600: spindle assembly abnormal protein 6, putative
- PF3D7_0608800: ornithine aminotransferase
- PF3D7_0615500: cdc2-related protein kinase 5
- PF3D7_0618600: rhomboid protease ROM10
- PF3D7_0621100: conserved Plasmodium protein, unknown function
- PF3D7_0621800: nascent polypeptide-associated complex subunit alpha, putative
- PF3D7_0624300: CPW-WPC family protein
- PF3D7_0626500: centrosomal protein cep135, putative
- PF3D7_0626700: ATPase, putative
- PF3D7_0630000: CPW-WPC family protein, putative
- PF3D7_0704400: phosphoinositide-binding protein, putative
- PF3D7_0708100: DNA-directed RNA polymerases I, II, and III subunit RPABC5, putative
- PF3D7_0708300: EKC/KEOPS complex subunit BUD32
- PF3D7_0713500: conserved Plasmodium protein, unknown function
- PF3D7_0716800: eukaryotic translation initiation factor 3 subunit I, putative
- PF3D7_0717500: calcium-dependent protein kinase 4, CDPK4
- PF3D7_0719200: NIMA related kinase 4
- PF3D7_0723200: conserved Plasmodium protein, unknown function
- PF3D7_0727800: cation transporting ATPase, putative
- PF3D7_0730200: AP-4 complex subunit beta, putative
- PF3D7_0731600: acyl-CoA synthetase
- PF3D7_0802000: glutamate dehydrogenase, putative
- PF3D7_0802700: conserved Plasmodium protein, unknown function
- PF3D7_0806200: dpy-19-like c-mannosyltransferase
- PF3D7_0808200: plasmepsin X
- PF3D7_0810000: acyl-CoA binding protein, putative
- PF3D7_0810600: ATP-dependent RNA helicase dbp1, putative
- PF3D7_0816600: chaperone protein ClpB1
- PF3D7_0819800: conserved Plasmodium protein, unknown function
- PF3D7_0819900: U6 snRNA-associated Sm-like protein LSm3, putative
- PF3D7_0820700: 2-oxoglutarate dehydrogenase E1 component
- PF3D7_0821000: conserved Plasmodium protein, unknown function
- PF3D7_0822400: conserved Plasmodium protein, unknown function
- PF3D7_0825900: conserved Plasmodium protein, unknown function
- PF3D7_0828700: onserved protein, unknown function
- PF3D7_0828800: GPI-anchored micronemal antigen
- PF3D7_0828900: conserved Plasmodium protein, unknown function
- PF3D7_0831300: gametocyte exported protein 13 Plasmodium exported protein, unknown function
- PF3D7_0905300: dynein heavy chain, putative
- PF3D7_0905600: WD repeat-containing protein 66, putative
- PF3D7_0911200: conserved Plasmodium protein, unknown function
- PF3D7_0912900: 26S proteasome regulatory subunit RPN8, putative
- PF3D7_0914500: conserved Plasmodium protein, unknown function
- PF3D7_0915100: SUMO-conjugating enzyme UBC9
- PF3D7_0917000: condensin complex subunit 3, putative? cnd3
- PF3D7_0917900: PfHsp70-2
- PF3D7_0920500: ADP-ribosylation factor, putative
- PF3D7_0921900: conserved Plasmodium protein, unknown function
- PF3D7_0922900: 3-oxoacyl-[acyl-carrier-protein] reductase
- PF3D7_0927300: fumarate hydratase
- PF3D7_0928000: COX6b cytochrome c oxidase subunit 6B, putative
- PF3D7_0928100: conserved Plasmodium protein, unknown function
- PF3D7_0930200: leucine-rich repeat protein
- PF3D7_1002400: transformer-2 protein homolog beta, putative
- PF3D7_1010400: morn repeat protein, putative, VIRMA
- PF3D7_1010500: ankyrin-repeat protein, putative
- PF3D7_1010900: conserved Plasmodium protein, unknown function
- PF3D7_1012500: phosphoglucomutase, putative
- PF3D7_1014000: GDP-L-fucose synthase
- PF3D7_1014200: male gamete fusion factor HAP2, putative
- PF3D7_1014800: ef hand domain-containing protein, putative
- PF3D7_1016900: early transcribed membrane protein 10.3, UIS4
- PF3D7_1017400: phosphomannomutase
- PF3D7_1021900: PHAX domain-containing protein
- PF3D7_1023100: dynein heavy chain, putative
- PF3D7_1024800: exported protein 3
- PF3D7_1027300: peroxiredoxin merozoite capping protein 1
- PF3D7_1029900: orc3 domain-containing protein, putative
- PF3D7_1031000: ookinete surface protein p25
- PF3D7_1034100: conserved Plasmodium protein, unknown function
- PF3D7_1037100: pyruvate kinase 2, pyrkii
- PF3D7_1102500: gametocyte exported protein 2 Plasmodium exported protein (PHISTb), unknown function
- PF3D7_1104500: WD repeat-containing protein, putative
- PF3D7_1108600: endoplasmic reticulum-resident calcium binding protein
- PF3D7_1109200: conserved Plasmodium protein, unknown function
- PF3D7_1110700: actin-like protein, putative
- PF3D7_1111900: Josephin domain-containing protein, putative
- PF3D7_1112700: conserved Plasmodium protein, unknown function
- PF3D7_1113300: UDP-galactose transporter, putative, UGT
- PF3D7_1113400: ubiquitin domain-containing protein DSK2, putative
- PF3D7_1113900: mitogen-activated protein kinase 2
- PF3D7_1116900: conserved Plasmodium protein, unknown function
- PF3D7_1118900: conserved Plasmodium protein, unknown function
- PF3D7_1122600
- PF3D7_1122900: dynein heavy chain, putative
- PF3D7_1123200: F-box protein FBXL2, putative
- PF3D7_1123300: RING zinc finger protein, putative
- PF3D7_1123400: eukaryotic peptide chain release factor GTP-binding subunit, putative, erf3
- PF3D7_1128300: ATP-dependent 6-phosphofructokinase
- PF3D7_1129100: parasitophorous vacuolar protein 1
- PF3D7_1130800: armadillo repeat protein PF16, putative
- PF3D7_1134000: PfHsp70-3
- PF3D7_1135600: condensin-2 complex subunit d3, putative
- PF3D7_1136300: tudor staphylococcal nuclease
- PF3D7_1139500: AAA family ATPase, putative
- PF3D7_1142700: methyltransferase, putative
- PF3D7_1145400: dynamin-like protein
- PF3D7_1149100: Plasmodium exported protein, unknown function
- PF3D7_1202100: srap domain-containing protein, putative SRAP
- PF3D7_1203000: origin recognition complex subunit 1
- PF3D7_1204000: conserved Plasmodium protein, unknown function
- PF3D7_1209200: U6 snRNA-associated Sm-like protein LSm7, putative
- PF3D7_1209400: cytosolic iron-sulfur protein assembly protein 1, putative
- PF3D7_1212700: eukaryotic translation initiation factor 3 subunit A, putative
- PF3D7_1215900: serpentine receptor 10, PfSr10
- PF3D7_1216700: perforin-like protein 2
- PF3D7_1218800: secreted ookinete protein, putative
- PF3D7_1219100: clathrin heavy chain, putative
- PF3D7_1228100: leucine-rich repeat protein
- PF3D7_1228300: NIMA related kinase 1
- PF3D7_1229900: conserved Plasmodium protein, unknown function
- PF3D7_1232100: 60 kDa chaperonin
- PF3D7_1234700: upregulated in late gametocytes ULG8; CPW-WPC family protein
- PF3D7_1235000: PIH1 domain-containing protein, putative
- PF3D7_1235700: ATP synthase subunit beta, mitochondrial
- PF3D7_1236600: p25-alpha family protein, putative
- PF3D7_1236900: conserved Plasmodium protein, unknown function
- PF3D7_1237300: conserved Plasmodium protein, unknown function
- PF3D7_1242400: GAS8-like protein, putative
- PF3D7_1242800: rab specific GDP dissociation inhibitor
- PF3D7_1245600: kinesin-15, putative
- PF3D7_1247800: dipeptidyl aminopeptidase 2
- PF3D7_1248600: conserved Plasmodium protein, unknown function
- PF3D7_1250100: osmiophilic body protein g377
- PF3D7_1251000: Hsp20-like chaperone, putative
- PF3D7_1253000: gametocyte exported protein 1 gametocyte erythrocyte cytosolic protein
- PF3D7_1302000: EMP1-trafficking protein
- PF3D7_1311100: meiosis-specific nuclear structural protein 1, putative
- PF3D7_1311800: M1-family alanyl aminopeptidase
- PF3D7_1315100: serine/threonine protein kinase PK9
- PF3D7_1319800: conserved plasmodium protein, unknown function
- PF3D7_1320800: dihydrolipoyllysine-residue succinyltransferase component of 2-oxoglutarate dehydrogenase complex
- PF3D7_1328000: conserved Plasmodium protein, unknown function
- PF3D7_1329100: myosin F
- PF3D7_1330000: pith domain-containing protein, putative
- PF3D7_1331400: CPW-WPC family protein
- PF3D7_1332800: eukaryotic translation initiation factor 6, putative
- PF3D7_1333800: swelling-induced anion-selective channel
- PF3D7_1338800: CPW-WPC family protein
- PF3D7_1343400: DNA repair protein RAD5, putative
- PF3D7_1343800: vps13 domain-containing protein, putative
- PF3D7_1345400: conserved Plasmodium protein, unknown function
- PF3D7_1346000: dynactin subunit 2, putative
- PF3D7_1346800: 6-cysteine protein p47
- PF3D7_1347000: WD repeat-containing protein 92, putative
- PF3D7_1347500: DNA/RNA-binding protein Alba 4
- PF3D7_1347700: ethanolamine-phosphate cytidylyltransferase
- PF3D7_1349600: conserved Plasmodium protein, unknown function
- PF3D7_1356600: regulator of chromosome condensation, putative
- PF3D7_1357500: DNA helicase, putative
- PF3D7_1361800: glideosome-associated connector
- PF3D7_1367600: ribosome biogenesis protein MRT4, putative
- PF3D7_1369400: conserved Plasmodium protein, unknown function
- PF3D7_1401800: choline kinase
- PF3D7_1403400: conserved Plasmodium protein, unknown function
- PF3D7_1403700: translocation associated membrane protein, putative
- PF3D7_1406300: glycerophosphodiester phosphodiesterase
- PF3D7_1406500: WD repeat-containing protein 65, putative
- PF3D7_1407000: LCCL domain-containing protein
- PF3D7_1408800: conserved Plasmodium protein, unknown function
- PF3D7_1409800: CUGBP Elav-like family member 2
- PF3D7_1410700: conserved Plasmodium protein, unknown function
- PF3D7_1412200: conserved Plasmodium protein, unknown function
- PF3D7_1412500: actin II
- PF3D7_1413000: conserved Plasmodium protein, unknown function
- PF3D7_1414500: atypical protein kinase, ABC-1 family, putative
- PF3D7_1415000: uracil-DNA glycosylase
- PF3D7_1416000: conserved Plasmodium protein, unknown function
- PF3D7_1416400: conserved Plasmodium protein, unknown function
- PF3D7_1417900: cleavage and polyadenylation specificity factor subunit 4, putative
- PF3D7_1419200: thioredoxin-like protein, putative
- PF3D7_1419800: glutathione reductase
- PF3D7_1420700: surface protein P113
- PF3D7_1420800: dynein light chain, putative
- PF3D7_1420900: mannose-1-phosphate guanyltransferase, putative
- PF3D7_1421300
- PF3D7_1425700: vacuolar er assembly factor vma12, putative
- PF3D7_1425900: protein hgh1, putative
- PF3D7_1426500: ABC transporter G family member 2
- PF3D7_1429300: CPW-WPC family protein
- PF3D7_1431600: succinyl-CoA ligase [ADP-forming] subunit beta
- PF3D7_1435300: glutamate synthase [NADH], putative
- PF3D7_1441400: FACT complex subunit SSRP1, putative
- PF3D7_1446500: Nup313
- PF3D7_1446900: glutaminyl-peptide cyclotransferase, putative
- PF3D7_1448200: condensin-2 complex subunit g2
- PF3D7_1451600: LCCL domain-containing protein
- PF3D7_1451800: sortilin
- PF3D7_1455800: LCCL domain-containing protein
- PF3D7_1456400: conserved Plasmodium protein, unknown function
- PF3D7_1456500: STAG domain-containing protein, putative
- PF3D7_1457300: conserved Plasmodium protein, unknown function
- PF3D7_1460000: biotin-protein ligase 2
- PF3D7_1460400: ubiquitin carboxyl-terminal hydrolase isozyme L3
- PF3D7_1462500
- PF3D7_1464600: serine/threonine protein phosphatase uis2, putative
- PF3D7_1465800: dynein beta chain, putative
- PF3D7_1466800: noc3 domain-containing protein, putative
- PF3D7_1468000: conserved Plasmodium protein, unknown function
- PF3D7_1469200: shewanella-like protein phosphatase 1, putative
- PF3D7_1472900: dihydroorotase, putative
- PF3D7_1473700: nucleoporin NUP116/NSP116, putative
- PF3D7_1474000: probable protein, unknown function
- PF3D7_1474900: trailer hitch homolog, putative
- PF3D7_1475500: LCCL domain-containing protein

Pathway name: Gametocyte proteomics

Category: Genetic Information Processing > Translation
